# PHV, homeobox-leucine zipper protein ATHB-9 (Arabidopsis thaliana)

Lipid-related gene in the LIPID MAPS Proteome Database (LMP010471). Gene ID 839928. UniProt O04292.

Synonyms: ATHB9; F26G16.11; F26G16_11; PHAVOLUTA; PHV
Alternate names: homeobox-leucine zipper protein ATHB-9
Summary: Dominant PHV mutations cause transformation of abaxial leaf fates into adaxial leaf fates. Has overlapping functions with PHABULOSA, REVOLUTA and CORONA/ATHB15 in patterning the apical portion of the embryo. Encodes a member of HD-Zip family which contains homeodomain-leucine zipper domains and domain similar to a mammalian sterol binding domain.
Function: Probable transcription factor involved in the determination of adaxial-abaxial polarity in ovule primordium. Specifies adaxial leaf fates. Binds to the DNA sequence 5'- GTAAT[GC]ATTAC-3'. {ECO:0000269 PubMed:11395776, ECO:0000269 PubMed:15598805, ECO:0000269 PubMed:17900520, ECO:0000269 PubMed:9747806}.
Induction: By auxin. Repressed by miR165 and miR166. {ECO:0000269 PubMed:14999284, ECO:0000269 PubMed:16033795, ECO:0000269 PubMed:17237362}.
Similarity: Belongs to the HD-ZIP homeobox family. Class III subfamily. {ECO:0000305}.
Similarity: Contains 1 homeobox DNA-binding domain. {ECO:0000255 PROSITE-ProRule:PRU00108}.
Similarity: Contains 1 START domain. {ECO:0000255 PROSITE- ProRule:PRU00197}.
Subcellular Location: Nucleus {ECO:0000305}.
Subunit: Binds DNA as homodimer. Interacts with ESR1 and ESR2. {ECO:0000269 PubMed:17376809, ECO:0000269 PubMed:9747806}.
GO function: DNA binding (ISS); lipid binding (IEA); sequence-specific DNA binding transcription factor activity (ISS)
GO process: adaxial/abaxial axis specification (IMP); cell differentiation (IEA); determination of bilateral symmetry (IMP); embryonic pattern specification (IGI); integument development (IGI); meristem initiation (IMP); polarity specification of adaxial/abaxial axis (IMP); primary shoot apical meristem specification (IMP); transcription, DNA-templated (IEA)
GO component: nucleus (IEA)
Domains: Homeobox domain; Homeodomain-like; MEKHLA; START-like domain; START_lipid-bd_dom